Metabolic reprogramming in cancer: Mechanisms and therapeutics
Metabolic reprogramming in cancer: Mechanisms and therapeutics. Shiqi Nong, et al. MedComm (2020). 2023 Apr;4(2):e218. PMC10041388, F1

Glucose metabolic reprogramming in cancer. (A) Glycolytic pathway: c‐MYC can promote glycolysis by upregulating GLUT and several glycolytic enzymes. This increased process in tumor cells adapts to metabolic changes and promotes growth. (B) The pentose phosphate pathway (PPP) and the hexosamine biosynthetic pathway (HBP): the PPP is the main glucose catabolism pathway that links glucose metabolism with NADPH production. It provides NADPH and ribose‐5‐phosphate (R5P), which plays a key role in the elimination of cellular ROS and reductive biosynthesis. Meanwhile, p53 affects PPP by inhibiting the expression of G6PD. Therefore, it is always mutated in cancer. For HBP, UDP‐GlcNAc levels are increased by upregulating HBP enzymes. (C) The tricarboxylic acid cycle pathway (TCA): pyruvate, one of the intermediates in glycolysis, enters the mitochondria and participates in the TCA cycle.

Candidate Homo sapiens genes, from OCR of the figure and alias matching: HK2, ENO1, LDHA, G6PD, OGT, PCK2
